# AGTR2
Organism: Homo sapiens
Protein name: Type-2 angiotensin II receptor

Receptors in cell-cell communication lists:
GNAI2 (Guanine nucleotide-binding protein G(i) subunit alpha-2): listed by Baccin 2019 (via LIANA), OmniPath ligrecextra; most lists have ligand and receptor the other way round; PMID 8663053, 11055978